Automatic matches of the figure's words to Homo sapiens gene names (unchecked): HGF, PDGFC, CXCL12, SERP2

Caption: Roles of CAFs in drug resistance. CAFs play important role in cancer drug resistance via secretion of different factors and modulation of tumor microenvironment resulting reduction of drug efficacy or activation of cancer cells by alternating pathway
Paper: Current perspectives of cancer-associated fibroblast in therapeutic resistance: potential mechanism and future strategy. Dhruba Kadel, et al. Cell Biol Toxicol. 2019;35(5):407-421. PMC6881418, Fig. 3
Pathway figure: Roles of CAFs in drug resistance
